Caption: Phosphorylation ERK was specific activated in LSCs. Phosphorylation ERK was intrinsic and spontaneous activated in LSCs, which led to drug resistance for clinical chemo-agents. In contrast, the bulk leukemia cells were more sensitive to chemical drugs and eventually involved in apoptosis.
Paper: Sp1 and c-Myc modulate drug resistance of leukemia stem cells by regulating survivin expression through the ERK-MSK MAPK signaling pathway. Yi Zhang, et al. Mol Cancer. 2015;14:56. PMC4357193, F10
Pathway figure: Phosphorylation ERK was specific activated in LSCs
